GLI2: innate immunity interactions
Curated in InnateDB. Organism: Homo sapiens.

- BCL2 interacts with GLI2 (physical association; BCL2 dna). unspecified method, PMID 15520176; chromatin immunoprecipitation assay, cholangiocarcinoma cell line, PMID 21483830
- BCL2 interacts with GLI2 (transcriptional regulation; BCL2 dna). electrophoretic mobility shift assay, PMID 15520176
- EGR1 interacts with GLI2 (physical association; GLI2 dna). chromatin immunoprecipitation assay, prostate cancer cell line, PMID 19032775
- FBXW11 interacts with GLI2 (physical association). coimmunoprecipitation, epithelial cell, cervical cancer cell line, PMID 16651270
- FST interacts with GLI2 (transcriptional regulation; FST dna). chromatin immunoprecipitation assay, keratinocyte, keratinocyte cell line, PMID 18319260
- GLI2 interacts with IL6R (physical association; IL6R dna). chromatin immunoprecipitation assay, B cell, bone marrow, PMID 26238488
- GLI2 interacts with XIAP (physical association; XIAP dna). chromatin immunoprecipitation assay, cholangiocarcinoma cell line, PMID 21483830
- PTCH1 interacts with GLI2 (physical association; PTCH1 dna). chromatin immunoprecipitation assay, keratinocyte, keratinocyte cell line, PMID 24058673
- PTCH1 interacts with GLI2 (transcriptional regulation; PTCH1 dna). chromatin immunoprecipitation assay, keratinocyte, keratinocyte cell line, PMID 18319260
- SOCS1 interacts with GLI2 (transcriptional regulation; SOCS1 dna). chromatin immunoprecipitation assay, keratinocyte, keratinocyte cell line, PMID 24058673